Relations of Homo sapiens PRMT9 in Comparative Toxicogenomics Database, through Pathway Commons
This database curates links between chemicals and genes. Its gene-to-gene pairs are inferred by rule, often only because both genes are linked to the same chemical, so the cited papers may not show a direct effect.

PRMT9 has its state changed by ABCB1 [PMID 25728017, 28903495]; ALAD [PMID 16341691, 19515364, 20510440, 28903495, 30025905, 30081045]; ALDH2 [PMID 28212632, 28903495]; BACH1 [PMID 28903495, 36096218]; GCLM [PMID 25728017, 28903495]; GSTT1 [PMID 25728017, 28903495]; HECTD4 [PMID 28212632, 28903495]; MT2A [PMID 22005883, 28903495]; MYL2 [PMID 28212632, 28903495]; SLC11A2 [PMID 25483413, 28903495]; SLC4A7 [PMID 17687451, 28903495]; STIM1 [PMID 24953315, 28903495]; TRPC1 [PMID 24953315, 28903495]; VDR [PMID 19515364, 20692022, 23433214, 28903495].
PRMT9 is affected by CH-223191 [PMID 28655636]; Lactic Acid [PMID 30851411]; N(alpha)-methyl-L-tryptophan [PMID 31054353]; cadmium atom [PMID 35301059]; lead(0) [PMID 28903495]; methyl methanesulfonate [PMID 23649840]; quercetin [PMID 21632981]; sodium arsenite [PMID 28589171].